Organism: Homo sapiens

Regulation collected from pathway and interaction resources:
PRKCA (Protein kinase C alpha type) inhibits [this gene product] [HPRD, NetworKIN, PhosphoPoint, PhosphoSite, SIGNOR, iPTMnet, phosphoELM; PMID 9341188, 17570479, 934118, 11313922]
PRMT8 (Protein arginine N-methyltransferase 8) acts on [this gene product] [HINT, dbPTM; PMID 18320585, 33961781, 11278906]
BTK (Tyrosine-protein kinase BTK) acts on [this gene product] [HPRD, PhosphoPoint, SPIKE; PMID 9201297, 16713569]
EIF2AK4 (eIF-2-alpha kinase GCN2) acts on [this gene product] [PhosphoPoint, SPIKE; PMID 16189514, 17145710]
MAPK11 (Mitogen-activated protein kinase 11) acts on [this gene product] [PhosphoSite, SIGNOR, iPTMnet; PMID 19076070, 33293370]
MATK (Megakaryocyte-associated tyrosine-protein kinase) acts on [this gene product] [HPRD, PhosphoPoint, SPIKE; PMID 16189514, 16713569]
PTK2B (Protein-tyrosine kinase 2-beta) acts on [this gene product] [HPRD, PhosphoPoint, SPIKE; PMID 10322114, 16713569]
SF1 (Splicing factor 1) inhibits [this gene product] [HPRD, Lit-BM-17, SIGNOR, SPIKE; PMID 9660765, 16713569]
SNRPC (U1 small nuclear ribonucleoprotein C) inhibits [this gene product] [HPRD, Lit-BM-17, SPIKE, Wang; PMID 10827180, 16713569]
TAF1 (Transcription initiation factor TFIID subunit 1) acts on [this gene product] [HPRD, PhosphoPoint, SPIKE; PMID 9488465, 16713569]
ATR (Serine/threonine-protein kinase ATR) acts on [this gene product] [PhosphoSite, SPIKE, iPTMnet; PMID 17478428]
MAPK1 (Mitogen-activated protein kinase 1) acts on [this gene product] [PhosphoSite, SIGNOR, iPTMnet; PMID 19076070]
MAPK14 (Mitogen-activated protein kinase 14) acts on [this gene product] [PhosphoSite, SIGNOR, iPTMnet; PMID 19076070]
MAPK3 (Mitogen-activated protein kinase 3) acts on [this gene product] [PhosphoSite, SIGNOR, iPTMnet; PMID 19076070]
PRKCB (Protein kinase C beta type) inhibits [this gene product] [HPRD, PhosphoSite, SIGNOR, iPTMnet, phosphoELM; PMID 9341188]
Signalling regulators without a cited paper, each acts on [this gene product]: ATM, MAPK8, SRC [PhosphoSite, iPTMnet]; PRKCD, PRKCE, PRKCG [HPRD, PhosphoSite, phosphoELM]
FOXP3 (Forkhead box protein P3) regulates transcription of [this gene product] [HTRIdb; PMID 20554955]
hsa-let-7a targets the mRNA of [this gene product] [miRTarBase; PMID 21853155]
Phosphorylation at Thr79 by MAPK14 [PhosphoSite, SIGNOR; PMID 19076070]; MAPK11 [PhosphoSite, SIGNOR; PMID 19076070]; MAPK3 [PhosphoSite, SIGNOR; PMID 19076070]; MAPK1 [PhosphoSite, SIGNOR; PMID 19076070]; MAPK8 [PhosphoSite]; ATR [PhosphoSite]; ATM [PhosphoSite]
Phosphorylation at Ser266 by PRKCA [HPRD, KEA, PhosphoSite, SIGNOR; PMID 17570479, 934118, 9341188]; PRKCB [SIGNOR; PMID 9341188]
Phosphorylation at Ser272 by PRKCA [HPRD, PhosphoSite, phosphoELM]; PRKCB [HPRD, PhosphoSite, phosphoELM]; PRKCG [HPRD, PhosphoSite, phosphoELM]; PRKCD [HPRD, PhosphoSite, phosphoELM]; PRKCE [HPRD, PhosphoSite, phosphoELM]
Phosphorylation at Tyr278 by SRC [PhosphoSite]
Phosphorylation at Tyr284 by SRC [PhosphoSite]
Methylation at Arg490 by PRMT8 [dbPTM; PMID 11278906, 18320585]
Methylation at Arg572 by PRMT8 [dbPTM; PMID 11278906, 18320585]
Methylation at Arg596 by PRMT8 [dbPTM; PMID 11278906, 18320585]
Methylation at Arg603 by PRMT8 [dbPTM; PMID 11278906, 18320585]
Methylation at Arg607 by PRMT8 [dbPTM; PMID 11278906, 18320585]
Binding partners, no direction known: ACTL6A [HPRD, SPIKE; PMID 16189514, 16713569]; AGT [HPRD, SPIKE; PMID 16189514, 16713569]; ATN1 [HPRD, Lit-BM-17, SPIKE; PMID 16713569, 24999758]; ATPAF2 [HINT, IntAct; PMID 25910212, 25416956, 31515488]; ATXN3 [HPRD, IntAct, SPIKE; PMID 16713569, 32814053]; BAD [HPRD, SPIKE; PMID 16189514, 16713569]; BARD1 [HPRD, Lit-BM-17, SPIKE; PMID 12183411, 16713569]; BNIP3L [HPRD, SPIKE; PMID 16189514, 16713569]; C11orf16 [HPRD, SPIKE; PMID 16189514, 16713569]; CCDC7 [HPRD, SPIKE; PMID 16189514, 16713569]; CCDC91 [HPRD, SPIKE; PMID 16189514, 17145710]; CD177 [HPRD, SPIKE; PMID 16189514, 17145710]; CEACAM5 [HPRD, SPIKE; PMID 16189514, 16713569]; CETP [HPRD, SPIKE; PMID 16189514, 16713569]; CFDP1 [HPRD, SPIKE; PMID 16189514, 16713569]; CNST [HPRD, SPIKE; PMID 16189514, 17145710]; CPSF6 [HPRD, SPIKE; PMID 16189514, 16713569]; CPSF7 [HPRD, SPIKE; PMID 16189514, 16713569]; CREBBP [BioGRID, HINT, HPRD, SPIKE; PMID 12459554, 32238831, 16713569]; CUEDC2 [HPRD, SPIKE; PMID 16189514, 16713569]; CXADR [HPRD, SPIKE; PMID 16189514, 16713569]; DFFA [HPRD, SPIKE; PMID 16189514, 16713569]; DMRTB1 [HPRD, SPIKE; PMID 16189514, 16713569]; DNAJB3 [HPRD, SPIKE; PMID 16189514]; DYNLL2 [HPRD, SPIKE; PMID 16189514, 16713569]; ELAVL3 [HPRD, SPIKE; PMID 16189514, 16713569]; ELAVL4 [HPRD, SPIKE; PMID 16189514, 16713569]; EP300 [HINT, Lit-BM-17; PMID 18509338, 21988832, 24999758]; ERCC5 [HPRD, SPIKE; PMID 16713569]; [this gene product] [HINT, HPRD, Lit-BM-17; PMID 23975937, 14534527, 21988832, 24999758]
Binding partners, no direction known: EZH2 [InnateDB, Lit-BM-17; PMID 24457600, 20211142]; FAM131C [HPRD, SPIKE; PMID 16189514, 17145710]; FASN [HPRD, SPIKE; PMID 16189514, 16713569]; FUS [HINT, Lit-BM-17; PMID 23975937, 21988832, 24999758]; GNPDA1 [HPRD, SPIKE; PMID 16189514, 16713569]; GPBP1L1 [HPRD, SPIKE; PMID 16189514, 17145710]; HBP1 [HPRD, SPIKE; PMID 16713569]; HERPUD1 [HPRD, SPIKE; PMID 16189514, 16713569]; HMGA1 [HPRD, SPIKE; PMID 16189514, 16713569]; HSPA2 [HPRD, SPIKE; PMID 16713569]; JUN [BioGRID, HINT; PMID 14550555, 25609649]; KCNMB1 [HPRD, SPIKE; PMID 16189514, 16713569]; KEL [HPRD, SPIKE; PMID 16189514, 16713569]; KHDRBS2 [HPRD, SPIKE; PMID 16189514, 16713569]; KRR1 [HPRD, SPIKE; PMID 16189514, 16713569]; LILRA3 [HPRD, SPIKE; PMID 16189514, 16713569]; MAGEA11 [HPRD, SPIKE; PMID 16189514, 16713569]; MAPK1IP1L [HPRD, IntAct, SPIKE; PMID 16189514, 21988832, 25416956, 16713569]; MDFI [HPRD, SPIKE; PMID 16189514, 16713569]; MNS1 [HPRD, SPIKE; PMID 16189514, 17145710]; MRPS18B [HPRD, InnateDB, SPIKE; PMID 16189514, 16713569]; MSC [HPRD, SPIKE; PMID 16189514, 16713569]; MTCP1 [HPRD, SPIKE; PMID 16189514, 16713569]; MTMR9 [HPRD, SPIKE; PMID 16189514, 16713569]; MVK [HPRD, SPIKE; PMID 16189514, 16713569]; MYL6 [HPRD, SPIKE; PMID 16189514, 16713569]; MYO1F [HPRD, SPIKE; PMID 16189514, 16713569]; MYOZ2 [HPRD, SPIKE; PMID 16189514, 16713569]; NBPF3 [HPRD, SPIKE; PMID 16189514, 17145710]; NDRG1 [HPRD, SPIKE; PMID 17220478, 17145710]
Binding partners, no direction known: NDUFB1 [HPRD, SPIKE; PMID 16189514, 16713569]; NDUFV1 [HPRD, SPIKE; PMID 16189514, 16713569]; NINL [HPRD, SPIKE; PMID 16189514]; NLE1 [HPRD, SPIKE; PMID 16189514, 16713569]; NPPB [HPRD, SPIKE; PMID 16189514, 16713569]; NSUN4 [HPRD, SPIKE; PMID 16189514, 16713569]; NTNG2 [HPRD, SPIKE; PMID 16189514, 16713569]; PCBP1 [HPRD, SPIKE; PMID 16713569]; PDHX [HPRD, SPIKE; PMID 16189514, 16713569]; PGLS [HPRD, SPIKE; PMID 16189514, 16713569]; PLSCR1 [HPRD, IntAct, SPIKE; PMID 16189514, 25416956, 16713569]; POU4F1 [HPRD, Lit-BM-17, SPIKE; PMID 12432261, 16713569]; PRMT1 [HINT, Lit-BM-17; PMID 16879614, 18320585, 23455924]; PRTFDC1 [HPRD, SPIKE; PMID 16189514, 16713569]; PRUNE2 [HPRD, SPIKE; PMID 16189514, 17145710]; RAB37 [HPRD, SPIKE; PMID 16189514, 16713569]; RAD23A [HPRD, SPIKE; PMID 16189514, 16713569]; RALYL [HPRD, SPIKE; PMID 16189514]; RASL11B [HPRD, SPIKE; PMID 16189514, 16713569]; RASSF1 [Lit-BM-17, SPIKE; PMID 18347058]; RBPMS [HPRD, SPIKE; PMID 16189514, 16713569]; RHOXF2 [HPRD, SPIKE; PMID 16189514]; RMND5B [HPRD, SPIKE; PMID 16189514, 17145710]; RNF183 [HPRD, SPIKE; PMID 16189514, 16713569]; RPL31 [HPRD, SPIKE; PMID 16189514, 16713569]; RPS15A [HPRD, SPIKE; PMID 16189514, 16713569]; SALL2 [HPRD, SPIKE; PMID 16189514, 16713569]; SERP2 [HPRD, SPIKE; PMID 16189514, 17145710]; SLC1A1 [HPRD, SPIKE; PMID 16189514, 16713569]; SLC22A24 [HPRD, SPIKE; PMID 16189514]
Binding partners, no direction known: SMAD1 [HPRD, SPIKE; PMID 15231748, 16713569]; SMAD4 [HPRD, IntAct, SPIKE; PMID 16189514, 29892012, 31515488, 16713569]; SSBP2 [HPRD, SPIKE; PMID 16189514, 16713569]; STRAP [NetPath, SPIKE; PMID 17108118]; SUV39H2 [HPRD, SPIKE; PMID 16189514, 16713569]; SUZ12 [InnateDB, Lit-BM-17; PMID 24457600, 20211142]; TMSB4Y [HPRD, SPIKE; PMID 16189514, 16713569]; TPGS2 [HPRD, SPIKE; PMID 16189514, 17145710]; TRIM37 [HPRD, SPIKE; PMID 16189514, 16713569]; TRPV5 [HPRD, SPIKE, TRIP; PMID 16189514, 16713569]; TSPAN3 [HPRD, SPIKE; PMID 16189514, 16713569]; TULP2 [HPRD, SPIKE; PMID 16189514, 16713569]; USP7 [HPRD, SPIKE; PMID 16713569]; VPS72 [HPRD, SPIKE; PMID 16189514, 16713569]; WBP4 [DOMINO, SPIKE; PMID 16055720]; WDR37 [HPRD, SPIKE; PMID 16189514, 16713569]; WWP1 [HPRD, SPIKE; PMID 16189514, 16713569]; WWP2 [HPRD, SPIKE; PMID 16189514, 16713569]; YY1AP1 [HPRD, SPIKE; PMID 16189514, 16713569]; ZDHHC3 [HPRD, SPIKE; PMID 16189514, 16713569]; ZNF165 [HPRD, InnateDB, SPIKE; PMID 16189514, 16713569]

Intercellular roles and location: intracellular, plasma membrane
NetPath pathways: Transforming growth factor beta (TGF-beta) receptor

Target: EWSR1
Identifier: Q01844
Protein name: RNA-binding protein EWS